Reaction: NADH + 6-tert-Butyl-2,3-epoxy-5-cyclohexene-1,4-dione = 6-tert-Butyl-2,3-epoxy-4(R)-hydroxy-5-cyclohexene-1-one + NAD(+)
Not balanced or not checked.
Compounds:
- NADH (MNXM10; chebi:57945), C21H27N7O14P2, charge -2, SMILES NC(=O)C1=CN([C@@H]2O[C@H](COP(=O)([O-])OP(=O)([O-])OC[C@H]3O[C@@H](N4C=NC5=C4N=CN=C5N)[C@H](O)[C@@H]3O)[C@@H](O)[C@H]2O)C=CC1
- 6-tert-Butyl-2,3-epoxy-5-cyclohexene-1,4-dione (MNXM162809; sabiorkM:26684), C10H12O3, charge 0, SMILES CC(C)(C)C1=CC(=O)C2OC2C1=O
- 6-tert-Butyl-2,3-epoxy-4(R)-hydroxy-5-cyclohexene-1-one (MNXM164378; sabiorkM:26683)
- NAD(+) (MNXM8; chebi:57540), C21H26N7O14P2, charge -1, SMILES NC(=O)C1=CC=C[N+]([C@@H]2O[C@H](COP(=O)([O-])OP(=O)([O-])OC[C@H]3O[C@@H](N4C=NC5=C4N=CN=C5N)[C@H](O)[C@@H]3O)[C@@H](O)[C@H]2O)=C1

The same reaction in each source database:
- SABIO-RK: NADH + H+ + 6-tert-Butyl-2,3-epoxy-5-cyclohexene-1,4-dione = NAD+ + 6-tert-Butyl-2,3-epoxy-4(R)-hydroxy-5-cyclohexene-1-one

Names: 3(or 17)beta-hydroxysteroid dehydrogenase
EC numbers: 1.1.1.51 (3(or 17)beta-hydroxysteroid dehydrogenase)
Source identifiers: SABIO-RK 11573
MetaNetX MNXR130607
